# cytochrome c heme-lyase
KEGG ortholog K01764
Symbol: HCCS
EC: 4.4.1.17

[Reactions catalysed]
Cytochrome c <=> Apocytochrome c + Heme (R02480)

[Pathways]
Porphyrin metabolism (map00860)
Metabolic pathways (map01100)

[Diseases]
Microphthalmia with linear skin defects syndrome (H01904)
Microphthalmia, syndromic (H02170)

[Functional classification]
Enzymes > 4. Lyases > 4.4  Carbon-sulfur lyases > 4.4.1  Carbon-sulfur lyases (only sub-subclass identified to date) > 4.4.1.17  holocytochrome-c synthase

[Genes in model organisms]
Homo sapiens (human): HCCS
Mus musculus (house mouse): Hccs
Drosophila melanogaster (fruit fly): Cchl
Caenorhabditis elegans (nematode): cchl-1
Saccharomyces cerevisiae (budding yeast): CYC3, CYT2
Rattus norvegicus (rat): Hccs
Danio rerio (zebrafish): hccsa.1, hccsb
Schizosaccharomyces pombe (fission yeast): cyc3, cyt2

[Cross-references]
GO: 0004408

[References]
Dumont ME et al. Identification and sequence of the gene encoding cytochrome c heme lyase in the yeast Saccharomyces cerevisiae. EMBO J 6:235-41 (1987) PMID:3034577
